Pathway figure: Type I Interferon in the Pathogenesis of Lupus
Paper: Type I Interferon in the Pathogenesis of Lupus. Mary K. Crow. J Immunol. ;192(12):5459-5468. PMC4083591, F1
Automatic matches of the figure's words to Homo sapiens gene names (unchecked): IRF7, TREX1, SAMHD1, C2, IRAK1, TNFAIP3, ATG5, TYK2, STAT4, PDC, CGAS

Caption: Numerous polymorphisms in genes encoding regulators of nucleic acid degradation or mediators of pathways involved in induction of or response to IFN-I, along with environmental factors that lead to cellular stress or oxidative damage, generate a host endowed with enhanced capacity to activate the IFN-I pathway. A favored view is that stimulatory endogenous nucleic acids activate cytoplasmic nucleic acid sensors and induce IFN-I, possibly enriched in IFN-β, although an exogenous viral trigger remains possible. A recent study suggests that this early event might occur in nonhematopoietic cells (). The resulting IFN-I will prime an adaptive immune response, and in a host enriched in gene variants that lower the threshold for lymphocyte activation, a self-reactive immune response may be favored. When autoantibodies target nucleic acids or nucleic acid-binding proteins, immune complexes form and strongly amplify IFN-I production, predominantly IFN-α, through Fc receptor-dependent activation of pDCs mediated by endosomal TLRs. The adjuvant activity of the immune complex also amplifies the autoimmune response to the associated nucleic acid-binding proteins. Neutrophils can respond to exposure to IFN-I and immune complexes with extrusion of nucleic acids and associated proteins, in the form of mitochondria or neutrophil extracellular traps (NETs), produce IFN-I and contribute to disease flares. Neutrophils and pDCs can each amplify production of IFN-I by the other cell type, modify function of adaptive immune system cells and amplify autoimmunity. The immunologic consequences of this sustained viral-like response result in broad immune dysregulation, inflammation and tissue damage.
